Sialidase NEU1 directly interacts with the juxtamembranous segment of the cytoplasmic domain of mucin-1 to inhibit downstream PI3K-Akt signaling
The sialidase NEU1 directly interacts with the juxtamembranous segment of the cytoplasmic domain of mucin-1 to inhibit downstream PI3K-Akt signaling. Sang W. Hyun, et al. J Biol Chem. 2021 Nov;297(5):101337. PMC8591358, F7

NEU1 disrupts the MUC1-CD/PI3K/Akt pathway: A proposed model.A, the p85 subunit of PI3K binds to phosphorylated Tyr-20 of the MUC1-CD. The PI3K p110 catalytic subunit promotes the conversion of phosphatidylinositol-(4,5)-bisphosphate (PIP2) to phosphatidylinositol-(3,4,5)-bisphosphate (PIP3) in the plasma membrane. Phosphoinositide-dependent kinase-1 (PDK1) is recruited to membrane-bound PIP3 where it stimulates the phosphorylation of Akt, leading to downstream signaling pathways that stimulate cell growth and survival and angiogenesis. B, NEU1 sialidase disrupts the MUC1-CD-PI3K-Akt signaling cascade by binding to the MUC1-CD and competitively displacing its interaction with PI3K. MUC1-CD, mucin-1 cytoplasmic domain; NEU1, neuraminidase-1.

Automatic matches of the figure's words to Homo sapiens gene names (unchecked): CUX1, SART3, PIK3R1, PIK3R2, ARHGEF7, CBFA2T2, PPP1R13B, PPP1R12C, NEU1, NEURL1, EGFL7, PIK3CA, PIK3CB, PIK3CD, PIK3CG, PIK3R3, PIK3R4, PIK3R5, PIK3R6, PDK1, PDPK1, PPIAP6, AKT1, AKT2, AKT3
